Relations of Homo sapiens SMC6 in Comparative Toxicogenomics Database, through Pathway Commons

SMC6 is affected by (-)-demecolcine [PMID 23649840]; (-)-epigallocatechin 3-gallate [PMID 22079256]; 2-palmitoylglycerol [PMID 37199045]; 4,4'-sulfonyldiphenol [PMID 31601247]; Copper [PMID 20971185]; FR900359 [PMID 37730182]; L-ascorbic acid [PMID 19197388]; Resveratrol [PMID 23557933]; Vincristine [PMID 23649840]; Vitamin E [PMID 19244175]; aflatoxin B1 [PMID 27153756]; all-trans-retinoic acid [PMID 33167477]; aristolochic acid A [PMID 33212167]; bisphenol A [PMID 31601247]; bortezomib [PMID 20977926]; cadmium atom [PMID 35301059]; cadmium dichloride [PMID 26472689]; dicrotophos [PMID 28302478]; diuron [PMID 35967413]; formaldehyde [PMID 23649840]; fulvestrant [PMID 31601247]; ivermectin [PMID 32959892]; kojic acid [PMID 16595896]; methyl methanesulfonate [PMID 23649840]; methylparaben [PMID 31745603].
SMC6 is affected by paracetamol [PMID 22230336]; perfluorooctane-1-sulfonic acid [PMID 27153767]; potassium chromate [PMID 22079256]; quercetin [PMID 21632981]; valproic acid [PMID 23179753, 27188386, 29154799].